Cyclosporine (part 2 of 2)
Mus musculus, Comparative Toxicogenomics Database, MeSH D016572

- TLR4 gene mutant form inhibits the reaction [Cyclosporine results in increased expression of LCN2 mRNA] (PMID 27585667)
- Cyclosporine inhibits the reaction [Capsaicin results in decreased expression of LRP1 protein] (PMID 21908651)
- Cycloheximide inhibits the reaction [Cyclosporine results in increased phosphorylation of MAPK1 protein] (PMID 22155090)
- polyethylene glycol-superoxide dismutase inhibits the reaction [Cyclosporine results in increased phosphorylation of MAPK1 protein] (PMID 32866465)
- salubrinal inhibits the reaction [Cyclosporine results in increased phosphorylation of MAPK1 protein] (PMID 22155090)
- Cycloheximide inhibits the reaction [Cyclosporine results in increased phosphorylation of MAPK3 protein] (PMID 22155090)
- polyethylene glycol-superoxide dismutase inhibits the reaction [Cyclosporine results in increased phosphorylation of MAPK3 protein] (PMID 32866465)
- salubrinal inhibits the reaction [Cyclosporine results in increased phosphorylation of MAPK3 protein] (PMID 22155090)
- Cyclosporine inhibits the reaction [Picryl Chloride results in increased activity of MPO protein] (PMID 16442096)
- ethyl 6-(N-(2-chloro-4-fluorophenyl)sulfamoyl)cyclohex-1-ene-1-carboxylate inhibits the reaction [Cyclosporine results in increased expression of MYD88 mRNA] (PMID 27585667)
- Cyclosporine inhibits the reaction [[Tetradecanoylphorbol Acetate co-treated with Ionomycin] results in decreased phosphorylation of and affects the localization of NFATC2 protein] (PMID 25114106)
- ethyl 6-(N-(2-chloro-4-fluorophenyl)sulfamoyl)cyclohex-1-ene-1-carboxylate inhibits the reaction [Cyclosporine results in increased expression of NFKBIA protein] (PMID 27585667)
- ethyl 6-(N-(2-chloro-4-fluorophenyl)sulfamoyl)cyclohex-1-ene-1-carboxylate inhibits the reaction [Cyclosporine results in increased phosphorylation of NFKBIA protein] (PMID 23958496)
- sulforaphane inhibits the reaction [Cyclosporine results in increased phosphorylation of NFKBIA protein] (PMID 23958496)
- TLR4 gene mutant form inhibits the reaction [Cyclosporine results in increased expression of NFKBIA protein] (PMID 27585667)
- Cyclosporine affects the reaction [sodium arsenite affects the expression of NOS2 mRNA] (PMID 36557995)
- Cyclosporine inhibits the reaction [[Lipopolysaccharides results in increased expression of NOS2 protein] which results in increased chemical synthesis of Nitric Oxide] (PMID 12144947)
- Cyclosporine results in decreased expression of and results in increased secretion of NPHS2 protein (PMID 21354196)
- Cyclosporine inhibits the reaction [Antigen-Antibody Complex results in increased expression of NR4A1 mRNA] (PMID 25451590)
- Cyclosporine inhibits the reaction [Antigen-Antibody Complex results in increased expression of NR4A2 mRNA] (PMID 25451590)
- Cyclosporine inhibits the reaction [Antigen-Antibody Complex results in increased expression of NR4A3 mRNA] (PMID 25451590)
- 2-dimethylamino-4,5,6,7-tetrabromo-1H-benzimidazole inhibits the reaction [Cyclosporine results in increased cleavage of PARP1 protein] (PMID 22155090)
- 3-(3-chloro-4-hydroxyphenylamino)-4-(4-nitrophenyl)-1H-pyrrole-2,5-dione inhibits the reaction [Cyclosporine results in increased cleavage of PARP1 protein] (PMID 22155090)
- Apigenin inhibits the reaction [Cyclosporine results in increased cleavage of PARP1 protein] (PMID 22155090)
- bisindolylmaleimide I inhibits the reaction [Cyclosporine results in increased cleavage of PARP1 protein] (PMID 22155090)
- N-(2(R)-2-(hydroxamidocarbonylmethyl)-4-methylpentanoyl)-L-tryptophan methylamide inhibits the reaction [Cyclosporine results in increased cleavage of PARP1 protein] (PMID 22155090)
- Wortmannin inhibits the reaction [Cyclosporine results in increased cleavage of PARP1 protein] (PMID 22155090)
- Cyclosporine affects the reaction [sodium arsenite affects the expression of PINK1 protein] (PMID 36557995)
- Cyclosporine inhibits the reaction [Cadmium results in increased expression of PINK1] (PMID 25464205)
- Cyclosporine inhibits the reaction [sodium arsenite results in increased expression of PINK1 protein] (PMID 38653026)
- Cyclosporine inhibits the reaction [3-Pyridinecarboxylic acid, 1,4-dihydro-2,6-dimethyl-5-nitro-4-(2-(trifluoromethyl)phenyl)-, Methyl ester results in increased cleavage of and results in increased phosphorylation of PRKCD protein] (PMID 37308051)
- Cyclosporine inhibits the reaction [Cadmium results in increased expression of PRKN] (PMID 25464205)
- Cyclosporine inhibits the reaction [Zymosan results in increased expression of PTGS2 mRNA] (PMID 17312158)
- Cyclosporine inhibits the reaction [Zymosan results in increased expression of PTGS2 protein] (PMID 17312158)
- 7-oxozeanol inhibits the reaction [Cyclosporine affects the localization of RELA protein] (PMID 23958496)
- alpha-cyano-(3,4-dihydroxy)-N-benzylcinnamide inhibits the reaction [Cyclosporine affects the localization of RELA protein] (PMID 23958496)
- Cyclosporine results in increased phosphorylation of and affects the localization of RELA protein (PMID 23958496)
- pyrazolanthrone inhibits the reaction [Cyclosporine affects the localization of RELA protein] (PMID 23958496)
- ethyl 6-(N-(2-chloro-4-fluorophenyl)sulfamoyl)cyclohex-1-ene-1-carboxylate inhibits the reaction [Cyclosporine results in increased expression of SERPINE1 mRNA] (PMID 27585667)
- TLR4 gene mutant form inhibits the reaction [Cyclosporine results in increased expression of SERPINE1 mRNA] (PMID 27585667)
- bisindolylmaleimide I inhibits the reaction [Cyclosporine results in increased phosphorylation of and results in increased activity of SMAD2 protein] (PMID 22155090)
- Cyclosporine results in increased phosphorylation of and results in increased activity of SMAD2 protein (PMID 22155090)
- hispidin inhibits the reaction [Cyclosporine results in increased phosphorylation of and results in increased activity of SMAD2 protein] (PMID 22155090)
- salubrinal inhibits the reaction [Cyclosporine results in increased phosphorylation of and results in increased activity of SMAD2 protein] (PMID 22155090)
- Acetylcysteine inhibits the reaction [Cyclosporine results in decreased expression of SOD2 protein] (PMID 23765110)
- alpha-cyano-(3,4-dihydroxy)-N-benzylcinnamide inhibits the reaction [Cyclosporine results in increased phosphorylation of STAT3 protein] (PMID 22155090)
- caffeic acid phenethyl ester inhibits the reaction [Cyclosporine results in increased phosphorylation of STAT3 protein] (PMID 22155090)
- Cyclosporine results in increased phosphorylation of and affects the localization of STAT3 protein (PMID 23958496)
- ethyl 6-(N-(2-chloro-4-fluorophenyl)sulfamoyl)cyclohex-1-ene-1-carboxylate inhibits the reaction [Cyclosporine results in increased expression of STAT3 protein] (PMID 27585667)
- TLR4 gene mutant form inhibits the reaction [Cyclosporine results in increased expression of STAT3 protein] (PMID 27585667)
- Cyclosporine promotes the reaction [sodium arsenite results in increased expression of TBX21 mRNA] (PMID 38653026)
- Cyclosporine inhibits the reaction [Lactulose affects the localization of TFEB protein] (PMID 30335591)
- Cyclosporine inhibits the reaction [Melibiose affects the localization of TFEB protein] (PMID 30335591)
- Cyclosporine inhibits the reaction [Trehalose affects the localization of TFEB protein] (PMID 30335591)
- [Arsenic Trioxide co-treated with Cyclosporine] affects the expression of TGFB1 mRNA (PMID 19545743)
- Cyclosporine results in increased expression of and results in increased secretion of TGFB1 protein (PMID 21354196)
- ethyl 6-(N-(2-chloro-4-fluorophenyl)sulfamoyl)cyclohex-1-ene-1-carboxylate inhibits the reaction [Cyclosporine results in increased expression of TGFB1 mRNA] (PMID 27585667)
- TLR4 gene mutant form inhibits the reaction [Cyclosporine results in increased expression of TGFB1 mRNA] (PMID 27585667)
- N-(2(R)-2-(hydroxamidocarbonylmethyl)-4-methylpentanoyl)-L-tryptophan methylamide inhibits the reaction [Cyclosporine results in decreased expression of TJP1 protein] (PMID 22155090)
- salubrinal inhibits the reaction [Cyclosporine results in decreased expression of TJP1 protein] (PMID 22155090)
- ethyl 6-(N-(2-chloro-4-fluorophenyl)sulfamoyl)cyclohex-1-ene-1-carboxylate inhibits the reaction [Cyclosporine results in increased expression of TLR4 mRNA] (PMID 27585667)
- ethyl 6-(N-(2-chloro-4-fluorophenyl)sulfamoyl)cyclohex-1-ene-1-carboxylate inhibits the reaction [Cyclosporine results in increased expression of TLR4 protein] (PMID 27585667)
- TLR4 gene mutant form inhibits the reaction [Cyclosporine results in increased expression of TNFRSF12A mRNA] (PMID 27585667)
- TLR4 gene mutant form inhibits the reaction [Cyclosporine results in increased expression of TNFRSF12A protein] (PMID 27585667)
- TLR4 gene mutant form inhibits the reaction [Cyclosporine results in increased expression of VCAM1 mRNA] (PMID 27585667)
- [Arsenic Trioxide co-treated with Cyclosporine] affects the expression of TNF mRNA (PMID 19545743)
- [Cyclosporine co-treated with Thapsigargin] results in increased expression of TNF protein (PMID 10339586)
- Cyclosporine inhibits the reaction [Antigen-Antibody Complex results in increased expression of TNF mRNA] (PMID 25451590)
- Cyclosporine inhibits the reaction [Antimycin A results in increased expression of and results in increased secretion of TNF protein] (PMID 21381053)
- Cyclosporine inhibits the reaction [enterotoxin B, staphylococcal results in increased expression of TNF protein] (PMID 7871569)
- Cyclosporine promotes the reaction [sodium arsenite results in increased expression of TNF mRNA] (PMID 36557995)
- ethyl 6-(N-(2-chloro-4-fluorophenyl)sulfamoyl)cyclohex-1-ene-1-carboxylate inhibits the reaction [Cyclosporine results in increased expression of TNFRSF12A mRNA] (PMID 27585667)
- ethyl 6-(N-(2-chloro-4-fluorophenyl)sulfamoyl)cyclohex-1-ene-1-carboxylate inhibits the reaction [Cyclosporine results in increased expression of TNFRSF12A protein] (PMID 27585667)
- Cycloheximide inhibits the reaction [Cyclosporine results in increased expression of TRP53 protein] (PMID 10760090)
- Cyclosporine inhibits the reaction [Reactive Oxygen Species affects the localization of TRP53 protein] (PMID 26884717)
- Cyclosporine results in increased phosphorylation of and affects the activity of TRPV1 protein (PMID 19553475)
- ethyl 6-(N-(2-chloro-4-fluorophenyl)sulfamoyl)cyclohex-1-ene-1-carboxylate inhibits the reaction [Cyclosporine results in increased expression of VCAM1 mRNA] (PMID 27585667)
- Adenosine-5'-(N-ethylcarboxamide) inhibits the reaction [Cyclosporine results in decreased expression of VEGFA mRNA] (PMID 26311998)
- Adenosine-5'-(N-ethylcarboxamide) inhibits the reaction [Cyclosporine results in decreased expression of VEGFA protein] (PMID 26311998)
- N-(4-cyanophenyl)-2-(4-(2,3,6,7-tetrahydro-2,6-dioxo-1,3-dipropyl-1H-purin-8-yl)-phenoxy)acetamide inhibits the reaction [Adenosine-5'-(N-ethylcarboxamide) inhibits the reaction [Cyclosporine results in decreased expression of VEGFA mRNA]] (PMID 26311998)
- N-(4-cyanophenyl)-2-(4-(2,3,6,7-tetrahydro-2,6-dioxo-1,3-dipropyl-1H-purin-8-yl)-phenoxy)acetamide inhibits the reaction [Adenosine-5'-(N-ethylcarboxamide) inhibits the reaction [Cyclosporine results in decreased expression of VEGFA protein]] (PMID 26311998)
- Cyclosporine results in increased expression of and affects the localization of XBP1 protein modified form (PMID 23958496)
- XPA protein affects the susceptibility to Cyclosporine (PMID 23153559)
- XPC protein results in decreased susceptibility to Cyclosporine (PMID 23153559)

Effects on cell and tissue processes:
- Cyclosporine results in increased apoptotic DNA fragmentation, in Endothelial Cells, Cell Line (PMID 10760090)
- Cyclosporine inhibits the reaction [arsenite results in increased apoptotic nuclear changes], in Myoblasts, Cell Nucleus (PMID 35964836)
- Cycloheximide inhibits the reaction [Cyclosporine results in increased apoptotic process], in Endothelial Cells, Cell Line (PMID 10760090)
- Cyclosporine inhibits the reaction [Adenosine Triphosphate results in increased apoptotic process], in Peritoneal Cavity, Macrophages, Cells, Cultured (PMID 18984060)
- Cyclosporine inhibits the reaction [Cadmium results in increased apoptotic process], in Thymocytes (PMID 23315796)
- Cyclosporine inhibits the reaction [CSF2 protein results in decreased apoptotic process], in Eosinophils (PMID 9430427)
- Cyclosporine inhibits the reaction [enterotoxin B, staphylococcal results in increased apoptotic process], in T-Lymphocytes, Cells, Cultured (PMID 7871569)
- Cyclosporine inhibits the reaction [FASLG protein results in increased apoptotic process], in Heart, Myocytes, Cardiac, Cells, Cultured (PMID 23283937)
- Cyclosporine inhibits the reaction [[Fructose co-treated with Amino Acids, Peptides, and Proteins] promotes the reaction [Acetaminophen results in increased apoptotic process]], in Hepatocytes, Cells, Cultured (PMID 15486922)
- Cyclosporine inhibits the reaction [IL5 protein results in decreased apoptotic process], in Eosinophils (PMID 9430427)
- Cyclosporine inhibits the reaction [Ionomycin results in increased apoptotic process], in B-Lymphocytes, Cell Line, Tumor (PMID 7514101)
- Cyclosporine inhibits the reaction [[Lipopolysaccharides co-treated with IFNG protein] results in increased apoptotic process], in Macrophages, Peritoneal, Cells, Cultured (PMID 10205001)
- Cyclosporine inhibits the reaction [notoginsenoside R1 inhibits the reaction [triethylene glycol dimethacrylate results in increased apoptotic process]], in Dental Papilla, Cell Line (PMID 33689844)
- Cyclosporine inhibits the reaction [S-Nitrosoglutathione results in increased apoptotic process], in Macrophages, Peritoneal, Cells, Cultured (PMID 10205001)
- Cyclosporine inhibits the reaction [Sulfasalazine results in increased apoptotic process], in Macrophages, Cell Line (PMID 12377949)
- Cyclosporine results in increased apoptotic process, in Endothelial Cells, Cell Line (PMID 10760090)
- Cyclosporine results in increased apoptotic process, in Osteoclasts (PMID 15207740)
- Nitroprusside promotes the reaction [Cyclosporine results in increased apoptotic process], in Endothelial Cells, Cell Line (PMID 10760090)
- Cyclosporine results in decreased ATP biosynthetic process, in Liver (PMID 35708773)
- Cyclosporine inhibits the reaction [notoginsenoside R1 inhibits the reaction [[triethylene glycol dimethacrylate affects ATP metabolic process] which results in decreased abundance of Adenosine Triphosphate]], in Dental Papilla, Cell Line (PMID 33689844)
- Cyclosporine inhibits the reaction [Cadmium results in increased autophagy of mitochondrion], in Brain (PMID 25464205)
- Cyclosporine affects bile acid and bile salt transport, in Liver (PMID 35708773)
- [Cyclosporine affects bile acid and bile salt transport] which results in decreased uptake of Bile Acids and Salts, in Liver (PMID 35708773)
- [Cyclosporine affects bile acid and bile salt transport] which results in decreased uptake of Cholic Acid, in Liver (PMID 35708773)
- [Cyclosporine affects bile acid and bile salt transport] which results in decreased uptake of Taurochenodeoxycholic Acid, in Liver (PMID 35708773)
- [Cyclosporine affects bile acid and bile salt transport] which results in decreased uptake of Taurocholic Acid, in Liver (PMID 35708773)
- [Cyclosporine affects bile acid and bile salt transport] which results in increased uptake of Deoxycholic Acid, in Liver (PMID 35708773)
- [Cyclosporine affects bile acid and bile salt transport] which results in increased uptake of hyodeoxycholic acid, in Liver (PMID 35708773)
- [Cyclosporine affects bile acid and bile salt transport] which results in increased uptake of Taurodeoxycholic Acid, in Liver (PMID 35708773)
- Cyclosporine affects bile acid metabolic process, in Serum (PMID 23830897)
- Cyclosporine affects the reaction [PPP3CA protein modified form affects the reaction [CALR protein affects bone mineralization]], in Embryo, Mammalian, Stem Cells (PMID 32220932)
- Cyclosporine results in decreased bone mineralization, in Embryo, Mammalian, Stem Cells (PMID 32220932)
- Cyclosporine results in decreased cell cycle, in Mast Cells (PMID 8844128)
- Cyclosporine inhibits the reaction [Cytokines results in increased cell population proliferation], in Mast Cells (PMID 8844128)
- Cyclosporine inhibits the reaction [ferric ammonium citrate results in decreased cell population proliferation], in Hippocampus, Cell Line, Transformed (PMID 26318285)
- Cyclosporine inhibits the reaction [IL2 protein results in decreased cell population proliferation], in Liver, Hepatocytes (PMID 7682200)
- Cyclosporine results in decreased cell population proliferation, in T-Lymphocytes (PMID 17962511)
- Cyclosporine promotes the reaction [sodium arsenite results in decreased cell redox homeostasis], in Liver (PMID 38653026)
- Cyclosporine inhibits the reaction [arsenite results in decreased cellular metabolic process], in Myoblasts, Cell Line (PMID 35964836)
- Cyclosporine inhibits the reaction [notoginsenoside R1 inhibits the reaction [triethylene glycol dimethacrylate results in decreased cellular metabolic process]], in Dental Papilla, Cell Line (PMID 33689844)
- Cyclosporine results in decreased cellular metabolic process, in Neurons, Cell Line, Tumor (PMID 37429421)
- Cyclosporine affects cholesterol metabolic process, in Serum (PMID 23830897)
- Cyclosporine inhibits the reaction [sodium arsenite results in increased DNA catabolic process, endonucleolytic], in Hippocampus, Cell Line, Transformed (PMID 28703385)
- Cyclosporine results in decreased glycosphingolipid biosynthetic process, in NIH 3T3 Cells (PMID 14662772)
- [Cyclosporine results in decreased glycosphingolipid biosynthetic process] which results in decreased abundance of Neutral Glycosphingolipids, in NIH 3T3 Cells (PMID 14662772)
- Cyclosporine inhibits the reaction [[AHR protein results in increased susceptibility to Antigens] which results in increased helper T cell chemotaxis], in Skin (PMID 27869817)
- Cyclosporine inhibits the reaction [Calcimycin results in increased histamine secretion mediated by immunoglobulin], in Mast Cells (PMID 8844128)
- Cyclosporine inhibits the reaction [TAC1 protein modified form results in increased histamine secretion mediated by immunoglobulin], in Mast Cells (PMID 8844128)
- Cyclosporine inhibits the reaction [[3-Pyridinecarboxylic acid, 1,4-dihydro-2,6-dimethyl-5-nitro-4-(2-(trifluoromethyl)phenyl)-, Methyl ester results in increased microglial cell activation] which results in increased expression of AIF1 protein], in CA1 Region, Hippocampal (PMID 37308051)
- Cyclosporine inhibits the reaction [[1,4-anthraquinone analog co-treated with Calcium] affects mitochondrial calcium ion homeostasis], in Liver, Mitochondria (PMID 17912452)
- Cyclosporine inhibits the reaction [Cadmium results in increased mitochondrial depolarization], in Thymocytes (PMID 23315796)
- Cyclosporine inhibits the reaction [ferric ammonium citrate results in decreased mitochondrion organization], in Hippocampus, Cell Line, Transformed (PMID 26318285)
- Cyclosporine results in decreased mitophagy, in Dental Papilla, Cell Line, Mitochondria (PMID 33689844)
- Cyclosporine inhibits the reaction [[notoginsenoside R1 co-treated with triethylene glycol dimethacrylate] results in increased mitophagy by induced vacuole formation], in Dental Papilla, Cell Line, Mitochondria, Vacuoles (PMID 33689844)
- Cyclosporine inhibits the reaction [Oxygen deficiency results in increased negative regulation of ATP biosynthetic process], in Myocytes, Cardiac, Cell Line, Mitochondria (PMID 28942281)
- Cyclosporine results in increased negative regulation of bile acid biosynthetic process, in Liver (PMID 35708773)
- Cyclosporine inhibits the reaction [Antimycin A results in increased negative regulation of cell population proliferation], in Osteoblasts, Cell Line (PMID 21381053)
- Cyclosporine inhibits the reaction [3-Pyridinecarboxylic acid, 1,4-dihydro-2,6-dimethyl-5-nitro-4-(2-(trifluoromethyl)phenyl)-, Methyl ester results in increased neuron death], in CA1 Region, Hippocampal, Pyramidal Cells (PMID 37308051)
- Cyclosporine affects porphyrin-containing compound metabolic process, in Serum (PMID 23830897)
- Acetylcysteine inhibits the reaction [Cyclosporine results in increased positive regulation of apoptotic process], in Kidney Cortex (PMID 23765110)
- Cyclosporine results in increased positive regulation of apoptotic process, in Kidney Cortex (PMID 23765110)
- Cyclosporine inhibits the reaction [Reactive Oxygen Species results in decreased positive regulation of ATP biosynthetic process], in Liver (PMID 26884717)
- Cyclosporine results in decreased positive regulation of cell population proliferation, in Neural Stem Cells, Cells, Cultured (PMID 24990931)
- Cyclosporine inhibits the reaction [Antimycin A results in increased positive regulation of cytosolic calcium ion concentration], in Osteoblasts, Cell Line (PMID 21381053)
- Cyclosporine promotes the reaction [sodium arsenite results in increased positive regulation of hydrogen peroxide biosynthetic process], in Liver (PMID 38653026)
- Cyclosporine results in increased positive regulation of JNK cascade, in Kidney (PMID 27585667)
- ethyl 6-(N-(2-chloro-4-fluorophenyl)sulfamoyl)cyclohex-1-ene-1-carboxylate inhibits the reaction [Cyclosporine results in increased positive regulation of JNK cascade], in Kidney (PMID 27585667)
- TLR4 gene mutant form inhibits the reaction [Cyclosporine results in increased positive regulation of JNK cascade], in Kidney (PMID 27585667)
- Cyclosporine results in increased positive regulation of macrophage chemotaxis, in Kidney (PMID 27585667)
- ethyl 6-(N-(2-chloro-4-fluorophenyl)sulfamoyl)cyclohex-1-ene-1-carboxylate inhibits the reaction [Cyclosporine results in increased positive regulation of macrophage chemotaxis], in Kidney (PMID 27585667)
- TLR4 gene mutant form inhibits the reaction [Cyclosporine results in increased positive regulation of macrophage chemotaxis], in Kidney (PMID 27585667)
- Cyclosporine inhibits the reaction [Butylhydroxybutylnitrosamine promotes the reaction [Calcium results in increased positive regulation of mitochondrial depolarization]], in Mitochondria, Liver (PMID 22095756)
- Cyclosporine inhibits the reaction [Butylhydroxybutylnitrosamine promotes the reaction [Calcium results in increased positive regulation of mitochondrial membrane permeability]], in Mitochondria, Liver (PMID 22095756)
- Cyclosporine inhibits the reaction [[Calcium co-treated with Arsenates] results in increased positive regulation of mitochondrial membrane permeability], in Liver, Mitochondria (PMID 22236255)
- Cyclosporine inhibits the reaction [[Calcium co-treated with Phosphates] results in increased positive regulation of mitochondrial membrane permeability], in Liver, Mitochondria (PMID 22236255)
- Cyclosporine inhibits the reaction [[Calcium co-treated with Vanadates] results in increased positive regulation of mitochondrial membrane permeability], in Liver, Mitochondria (PMID 22236255)
- Cyclosporine inhibits the reaction [Reactive Oxygen Species results in increased positive regulation of mitochondrial membrane permeability involved in apoptotic process], in Mitochondria, Liver (PMID 26884717)
- Cyclosporine inhibits the reaction [Antigen-Antibody Complex results in increased positive regulation of phosphoprotein phosphatase activity], in Bone Marrow, Mast Cells, Cells, Cultured (PMID 25451590)
- Cyclosporine inhibits the reaction [ferric ammonium citrate results in increased positive regulation of phosphoprotein phosphatase activity], in Hippocampus, Neurons, Cell Line (PMID 27481217)
- Cyclosporine results in increased positive regulation of protein export from nucleus, in Kidney Tubules, Cell Line (PMID 27585667)
- [Cyclosporine results in increased positive regulation of protein export from nucleus] which affects the localization of HMGB1 protein, in Kidney Tubules, Cell Line (PMID 27585667)
- Acetylcysteine inhibits the reaction [Cyclosporine results in increased positive regulation of protein kinase B signaling], in Kidney Cortex (PMID 23765110)
- Cyclosporine results in increased positive regulation of protein kinase B signaling, in Kidney Cortex (PMID 23765110)
- Cyclosporine inhibits the reaction [Reactive Oxygen Species results in increased positive regulation of protein targeting to mitochondrion], in Mitochondria, Liver (PMID 26884717)
- Cyclosporine inhibits the reaction [[Reactive Oxygen Species results in increased positive regulation of protein targeting to mitochondrion] which affects the localization of TRP53 protein], in Mitochondria, Liver (PMID 26884717)
- Cyclosporine inhibits the reaction [Reactive Oxygen Species results in increased positive regulation of release of cytochrome c from mitochondria], in Mitochondria, Liver (PMID 26884717)
- Cyclosporine inhibits the reaction [[AHR protein results in increased susceptibility to Methacholine Chloride] which results in increased positive regulation of smooth muscle contraction], in Bronchi (PMID 27869817)
- Cyclosporine results in increased positive regulation of T cell chemotaxis, in Kidney (PMID 27585667)
- ethyl 6-(N-(2-chloro-4-fluorophenyl)sulfamoyl)cyclohex-1-ene-1-carboxylate inhibits the reaction [Cyclosporine results in increased positive regulation of T cell chemotaxis], in Kidney (PMID 27585667)
- TLR4 gene mutant form inhibits the reaction [Cyclosporine results in increased positive regulation of T cell chemotaxis], in Kidney (PMID 27585667)
- Cyclosporine inhibits the reaction [[[Tetradecanoylphorbol Acetate co-treated with Ionomycin] affects protein import into nucleus] which results in increased import of NFATC2 protein], in T-Lymphocytes, Cells, Cultured (PMID 25114106)
- Cyclosporine results in increased protein modification process, in Lung, Endothelial Cells, Cells, Cultured (PMID 20106845)
- NOS3 gene mutant form inhibits the reaction [Cyclosporine results in increased protein modification process], in Lung, Endothelial Cells, Cells, Cultured (PMID 20106845)
- Cyclosporine inhibits the reaction [[Arsenic results in increased reactive oxygen species metabolic process] which results in increased abundance of Reactive Oxygen Species], in Hepatocytes, Cells, Cultured, Intracellular Space (PMID 36117518)
- Cyclosporine inhibits the reaction [notoginsenoside R1 inhibits the reaction [[triethylene glycol dimethacrylate affects reactive oxygen species metabolic process] which results in increased abundance of Reactive Oxygen Species]], in Dental Papilla, Cell Line, Mitochondria (PMID 33689844)
- Cyclosporine inhibits the reaction [[Lipopolysaccharides co-treated with Calcium] affects regulation of mitochondrial membrane permeability], in Mitochondria (PMID 36725022)
- Cyclosporine affects the reaction [Acetaminophen results in decreased regulation of mitochondrial membrane potential], in Hepatocytes, Cells, Cultured (PMID 15486922)
- Cyclosporine inhibits the reaction [arsenite affects regulation of mitochondrial membrane potential], in Myoblasts, Cell Line, Mitochondria (PMID 35964836)
- Cyclosporine inhibits the reaction [arsenite results in increased release of cytochrome c from mitochondria], in Myoblasts, Mitochondria (PMID 35964836)
- Cyclosporine inhibits the reaction [Sulfasalazine results in increased response to oxidative stress], in Macrophages, Cell Line (PMID 12377949)
- Cyclosporine results in decreased urate metabolic process, in Plasma (PMID 27585667)
- [Cyclosporine results in decreased urate metabolic process] which results in increased abundance of Urea, in Plasma (PMID 27585667)
- ethyl 6-(N-(2-chloro-4-fluorophenyl)sulfamoyl)cyclohex-1-ene-1-carboxylate inhibits the reaction [Cyclosporine results in decreased urate metabolic process], in Plasma (PMID 27585667)
- ethyl 6-(N-(2-chloro-4-fluorophenyl)sulfamoyl)cyclohex-1-ene-1-carboxylate inhibits the reaction [[Cyclosporine results in decreased urate metabolic process] which results in increased abundance of Urea], in Plasma (PMID 27585667)
- TLR4 gene mutant form inhibits the reaction [Cyclosporine results in decreased urate metabolic process], in Plasma (PMID 27585667)
- TLR4 gene mutant form inhibits the reaction [[Cyclosporine results in decreased urate metabolic process] which results in increased abundance of Urea], in Plasma (PMID 27585667)
